Putative model for the involvement of cell signaling pathways in the induction of survival by type I (A/B) and II (G) IFNS in CLL cells
Activation of Interferon Signaling in Chronic Lymphocytic Leukemia Cells Contributes to Apoptosis Resistance via a JAK-Src/STAT3/Mcl-1 Signaling Pathway. Brigitte Bauvois, et al. Biomedicines. 2021 Feb;9(2):188. PMC7918075, F4

Putative model for the involvement of cell signaling pathways in the induction of survival by type I (α/β) and II (γ) IFNS in CLL cells. By binding to their respective IFN-receptors, type I and II IFNs likely lead to the activation of JAKs (TYK2 and JAK2 respectively) and an Src member kinase, which in turn activate STAT3. STAT3 dimer enters the nucleus and binds the MCL1 promoter. Following MCL1 transcription, Mcl-1 protein accumulates in the cytoplasm, and Mcl-1 exerts its anti-apoptotic activity by preventing mitochondrial depolarization, leading to the inhibition of caspase-3 activation and DNA fragmentation, ultimately favoring cell resistance to apoptosis. Both type I and II IFNs increase ROS mitochondrial concentrations, possibly through the sequential activation of STAT3 and its target gene LPL that shifts the metabolic program of CLL cells towards the utilization of lipids and then to an abundant ROS production into the mitochondria; increase .

Text mining of the figure suggests these Homo sapiens genes: SRC, JAK2, TYK2, JAK1, STAT3
